MNXR200559: reaction in the MetaNetX namespace

Reaction: an organophosphorus compound [side 1] = an organophosphorus compound [side 2]
Mass and charge balanced. Transport between compartments.
Compounds:
- an organophosphorus compound (MNXM1136549; metacycM:Organophosphorus-Compounds)

The same reaction in each source database:
- MetaCyc RXN0-7211: an organophosphorus compound [inside] <=> an organophosphorus compound [outside]
